A biochemical reaction

## Equation
2 1,2-Diacyl-3-beta-D-galactosyl-sn-glycerol <=> 1,2-Diacyl-3-O-[beta-D-galactosyl-(1->6)-beta-D-galactosyl]-sn-glycerol + 1,2-Diacyl-sn-glycerol

## Compounds
* 1,2-Diacyl-sn-glycerol (C00641, C5H6O5R2)
* 1,2-Diacyl-3-beta-D-galactosyl-sn-glycerol (C03692, C11H16O10R2)
* 1,2-Diacyl-3-O-[beta-D-galactosyl-(1->6)-beta-D-galactosyl]-sn-glycerol (C20991, C17H26O15R2)

## Substrate-product pairs
* 1,2-Diacyl-sn-glycerol / 1,2-Diacyl-3-beta-D-galactosyl-sn-glycerol (RC00059)
* 1,2-Diacyl-3-beta-D-galactosyl-sn-glycerol / 1,2-Diacyl-3-O-[beta-D-galactosyl-(1->6)-beta-D-galactosyl]-sn-glycerol (RC00059)

## Pathways
* Glycerolipid metabolism (map00561)
* Metabolic pathways (map01100)

Name of this reaction: 3-beta-D-galactosyl-1,2-diacylglycerol:mono-beta-D-galactosyldiacyl glycerol beta-D-galactosyltransferase
KEGG reaction R04472

## Enzymes
* galactolipid galactosyltransferase (EC 2.4.1.184)

## Orthologs
* galactolipid galactosyltransferase (SFR2, K21362): Arabidopsis SFR2

## Cross-references
* RHEA: 15924
